An enzyme

[Reaction]
* dimethyl sulfone + FMNH2 + O2 = methanesulfinate + formaldehyde + FMN + H2O

[Reactions in KEGG]
* Dimethyl sulfone + 2 Reduced FMN + 2 Oxygen <=> Methanesulfonic acid + Formaldehyde + 2 FMN + 2 H2O (R10203)
* Dimethyl sulfone + Reduced FMN + Oxygen <=> Methanesulfinic acid + Formaldehyde + FMN + H2O (R11457)

[Substrates]
* dimethyl sulfone; FMNH2; O2

[Products]
* methanesulfinate; formaldehyde; FMN; H2O

[Pathways]
* Sulfur metabolism (map00920)
* Metabolic pathways (map01100)
* Microbial metabolism in diverse environments (map01120)

The enzyme described above: dimethylsulfone monooxygenase
EC 1.14.14.35
Class: Oxidoreductases > Acting on paired donors, with incorporation or reduction of molecular oxygen > With reduced flavin or flavoprotein as one donor, and incorporation of one atom of oxygen into the other donor
Systematic name: dimethyl sulfone,FMNH2:oxygen oxidoreductase
Also called: sfnG (gene name)

[Comment]
* The enzyme, characterized from Pseudomonas spp., is involved in a dimethyl sulfide degradation pathway. It is dependent on NAD(P)H-dependent FMN reductase (EC 1.5.1.38, EC 1.5.1.39, or EC 1.5.1.42), which provides it with reduced FMN. The product, methanesulfinate, is oxidized spontaneously to methanesulfonate in the presence of dioxygen and FMNH2.

[Orthologs]
* dimethylsulfone monooxygenase (sfnG, K17228)

[History]
* EC 1.14.14.35 created 2016

[References]
* Endoh T et al. The sigma54-dependent transcriptional activator SfnR regulates the expression of the Pseudomonas putida sfnFG operon responsible for dimethyl sulphone utilization. Mol Microbiol 55:897-911 (2005) PMID:15661012
* Wicht DK. The reduced flavin-dependent monooxygenase SfnG converts dimethylsulfone to methanesulfinate. Arch Biochem Biophys 604:159-66 (2016) PMID:27392454
